Organism: Brucella abortus (strain 2308)

Sub-pathway: L-histidine from 5-phospho-alpha-D-ribose 1-diphosphate
Step 1 of 9: ATP phosphoribosyltransferase, gene hisG (BAB2_0183), UniProt Q2YIJ9, EC 2.4.2.17
  1-(5-phospho-beta-D-ribosyl)-ATP + diphosphate = 5-phospho-alpha-D-ribose 1-diphosphate + ATP [RHEA:18473]
  Location: Cytoplasm
  Function: Catalyzes the condensation of ATP and 5-phosphoribose 1-diphosphate to form N'-(5'-phosphoribosyl)-ATP (PR-ATP). Has a crucial role in the pathway because the rate of histidine biosynthesis seems to be controlled primarily by regulation of HisG enzymatic activity.
  Evidence for the pathway: by sequence model
Step 1 of 9: ATP phosphoribosyltransferase regulatory subunit, gene hisZ (BAB2_0182), UniProt Q2YIH8
  Location: Cytoplasm
  Function: Required for the first step of histidine biosynthesis. May allow the feedback regulation of ATP phosphoribosyltransferase activity by histidine.
  Evidence for the pathway: by sequence model
Step 2 of 9: Phosphoribosyl-ATP pyrophosphatase, gene hisE (BAB1_2087), UniProt Q2YQY7, EC 3.6.1.31
  1-(5-phospho-beta-D-ribosyl)-ATP + H2O = 1-(5-phospho-beta-D-ribosyl)-5'-AMP + diphosphate + H(+) [RHEA:22828]
  Location: Cytoplasm
  Evidence for the pathway: by sequence model
Step 3 of 9: Phosphoribosyl-AMP cyclohydrolase, gene hisI (BAB1_1098), UniProt Q2YQ02, EC 3.5.4.19
  1-(5-phospho-beta-D-ribosyl)-5'-AMP + H2O = 1-(5-phospho-beta-D-ribosyl)-5-[(5-phospho-beta-D-ribosylamino)methylideneamino]imidazole-4-carboxamide [RHEA:20049]
  Cofactors: Mg(2+), Zn(2+)
  Location: Cytoplasm
  Evidence for the pathway: by sequence model
Step 4 of 9: 1-(5-phosphoribosyl)-5-[(5-phosphoribosylamino)methylideneamino] imidazole-4-carboxamide isomerase, gene hisA (BAB1_2085), UniProt Q2YQY9, EC 5.3.1.16
  1-(5-phospho-beta-D-ribosyl)-5-[(5-phospho-beta-D-ribosylamino)methylideneamino]imidazole-4-carboxamide = 5-[(5-phospho-1-deoxy-D-ribulos-1-ylimino)methylamino]-1-(5-phospho-beta-D-ribosyl)imidazole-4-carboxamide [RHEA:15469]
  Location: Cytoplasm
  Evidence for the pathway: by sequence model
Step 5 of 9: Imidazole glycerol phosphate synthase subunit HisF, gene hisF (BAB1_2086), UniProt Q2YQY8, EC 4.3.2.10
  5-[(5-phospho-1-deoxy-D-ribulos-1-ylimino)methylamino]-1-(5-phospho-beta-D-ribosyl)imidazole-4-carboxamide + L-glutamine = D-erythro-1-(imidazol-4-yl)glycerol 3-phosphate + 5-amino-1-(5-phospho-beta-D-ribosyl)imidazole-4-carboxamide + L-glutamate + H(+) [RHEA:24793]
  Location: Cytoplasm
  Evidence for the pathway: by sequence model
Step 5 of 9: Imidazole glycerol phosphate synthase subunit HisH, gene hisH (BAB1_2084), UniProt Q2YQZ0, EC 4.3.2.10, 3.5.1.2
  5-[(5-phospho-1-deoxy-D-ribulos-1-ylimino)methylamino]-1-(5-phospho-beta-D-ribosyl)imidazole-4-carboxamide + L-glutamine = D-erythro-1-(imidazol-4-yl)glycerol 3-phosphate + 5-amino-1-(5-phospho-beta-D-ribosyl)imidazole-4-carboxamide + L-glutamate + H(+) [RHEA:24793]
  L-glutamine + H2O = L-glutamate + NH4(+) [RHEA:15889]
  Location: Cytoplasm
  Evidence for the pathway: by sequence model
Step 6 of 9: Imidazoleglycerol-phosphate dehydratase, gene hisB (BAB1_2082), UniProt Q2YQZ2, EC 4.2.1.19
  D-erythro-1-(imidazol-4-yl)glycerol 3-phosphate = 3-(imidazol-4-yl)-2-oxopropyl phosphate + H2O [RHEA:11040]
  Location: Cytoplasm
  Evidence for the pathway: by sequence model
Step 7 of 9: Histidinol-phosphate aminotransferase, gene hisC (BAB1_1988), UniProt Q2YR81, EC 2.6.1.9
  L-histidinol phosphate + 2-oxoglutarate = 3-(imidazol-4-yl)-2-oxopropyl phosphate + L-glutamate [RHEA:23744]
  Cofactors: pyridoxal 5'-phosphate
  Evidence for the pathway: by sequence model
Step 9 of 9: Histidinol dehydrogenase, gene hisD (BAB1_0285), UniProt Q2YPB8, EC 1.1.1.23
  L-histidinol + 2 NAD(+) + H2O = L-histidine + 2 NADH + 3 H(+) [RHEA:20641]
  Cofactors: Zn(2+)
  Function: Catalyzes the sequential NAD-dependent oxidations of L-histidinol to L-histidinaldehyde and then to L-histidine.
  Evidence for the pathway: by sequence model

Pathway: L-histidine biosynthesis (amino-acid biosynthesis) in Brucella abortus (strain 2308).
